Relations of Homo sapiens PITRM1-AS1 in Comparative Toxicogenomics Database, through Pathway Commons

PITRM1-AS1 is affected by N,N-diethyl-m-toluamide [PMID 28991164]; aristolochic acid A [PMID 33212167]; fipronil [PMID 28991164]; sodium arsenite [PMID 34032870].